Relations of Homo sapiens BRF2 in Comparative Toxicogenomics Database, through Pathway Commons

BRF2 is affected by 17beta-estradiol [PMID 20106945]; 5-aza-2'-deoxycytidine [PMID 19194470]; Arsenic [PMID 21291286]; Copper [PMID 24690739]; Delta(9)-tetrahydrocannabinol [PMID 29691375]; FR900359 [PMID 37730182]; N(alpha)-methyl-L-tryptophan [PMID 31054353]; Selenium [PMID 19244175]; Silver [PMID 26014281]; Tungsten carbide [PMID 23052192]; Vitamin E [PMID 19244175]; acrylamide [PMID 32763439]; aristolochic acid A [PMID 33212167]; benzo[a]pyrene [PMID 20106945, 21632981, 26238291, 27901495]; bortezomib [PMID 20977926]; cadmium atom [PMID 35301059]; cobalt atom [PMID 23052192]; cobalt dichloride [PMID 19320972, 19376846]; copper(II) oxide [PMID 22077320]; copper(II) sulfate [PMID 19549813]; cyclosporin A [PMID 20106945, 27989131]; disulfiram [PMID 24690739]; methyl methanesulfonate [PMID 23649840, 26011545]; methylmercury chloride [PMID 28001369]; naphthoquinone [PMID 23811387].
BRF2 is affected by perfluorononanoic acid [PMID 32588087]; sunitinib [PMID 31533062]; temozolomide [PMID 31758290]; urethane [PMID 28818685]; valproic acid [PMID 25979313].